Pathway figure: The role of flavonoids in the establishment of plant roots endosymbioses with arbuscular mycorrhiza fungi, rhizobia and Frankia bacteria
Paper: The role of flavonoids in the establishment of plant roots endosymbioses with arbuscular mycorrhiza fungi, rhizobia and Frankia bacteria. Khalid Abdel-Lateif, et al. Plant Signal Behav. 2012 Jun 1;7(6):636-641. PMC3442858

Caption: Figure 1. Simplified scheme of the flavonoid biosynthetic pathway adapted from., Some critical enzymes are indicated and abbreviated as follows: CHS, chalcone synthase; CHR, chalcone reductase; CHI, chalcone isomerase; IFS, isoflavone synthase; IFR, isoflavone reductase; F3H, flavanone 3 hydroxylase; F3′H, flavanoid 3′ hydroxylase; F3′,5′H, flavanoid 3′,5′ hydroxylase; DFR, dihydroflavonol reductase; FNS, flavone synthase; FLS, flavonol synthase; LDOX, leucoanthocyanidin dioxygenase; LAR, leucanthocyanidin reductase; ANR, anthocyanidin reductase. Major classes of end products are emphasized in bold italic.
